yeast-GEM: Complex alcohol metabolism
Organism: Saccharomyces cerevisiae S288C
21 reactions and 16 genes.

reaction | equation | compartment | EC | gene rule | PMID
r_0059: 3-isopropylmalate 3-methyltransferase | (2R,3S)-3-isopropylmalate + S-adenosyl-L-methionine => 3-hydroxy-2-isopropyl-4-methoxy-4-oxobutanoate + S-adenosyl-L-homocysteine | cytoplasm | 2.1.1.145 | TMT1 | 15147181
r_0062: 3-methyl-2-oxobutanoate decarboxylase | 3-methyl-2-oxobutanoate + H+ => CO2 + isobutyraldehyde | cytoplasm | 4.1.1.-, 4.1.1.1, 4.1.1.43, 4.1.1.74 | PDC6 or PDC1 or PDC5 | 12902239
r_0182: aldehyde dehydrogenase (isobutyl alcohol, NAD) | H+ + isobutyraldehyde + NADH => isobutanol + NAD | cytoplasm | 1.1.1.-, 1.1.1.1, 1.1.1.284 | ADH5 or SFA1 or ADH1 | 12702265
r_0161: alcohol acetyltransferase (isobutyl alcohol) | acetyl-CoA + isobutanol => CoA + isobutyl acetate | cytoplasm | 2.3.1.84 | ATF2 or ATF1 | 12957907
r_0657: isobutyl acetate-hydrolyzing esterase | H2O + isobutyl acetate => acetate + H+ + isobutanol | cytoplasm | 3.1.-.- | IAH1 | 10855721
r_0184: aldehyde dehydrogenase (isobutyl alcohol, NADP) | H+ + isobutyraldehyde + NADPH => isobutanol + NADP(+) | cytoplasm | 1.1.1.2 | ADH7 or ADH6 | 11742541, 12423374
r_0064: 3-methyl-2-oxopentanoate decarboxylase | (S)-3-methyl-2-oxopentanoate + H+ => 2-methylbutanal + CO2 | cytoplasm | 4.1.1.-, 4.1.1.1, 4.1.1.43, 4.1.1.74 | THI3 or PDC6 or PDC1 or PDC5 | 12902239
r_0166: aldehyde dehydrogenase (2-methylbutanol, NAD) | 2-methylbutanal + H+ + NADH => 2-methylbutanol + NAD | cytoplasm | 1.1.1.-, 1.1.1.1, 1.1.1.284 | ADH5 or SFA1 or ADH1 | 12702265
r_0158: alcohol acetyltransferase (2-methylbutanol) | 2-methylbutanol + acetyl-CoA => 2-methylbutyl acetate + CoA | cytoplasm | 2.3.1.84 | ATF2 or ATF1 | 12957907
r_0168: aldehyde dehydrogenase (2-methylbutanol, NADP) | 2-methylbutanal + H+ + NADPH => 2-methylbutanol + NADP(+) | cytoplasm | 1.1.1.-, 1.1.1.2 | ADH7 or YPR1 or ADH6 | 12210903, 12423374
r_0072: 4-methyl-2-oxopentanoate decarboxylase | 4-methyl-2-oxopentanoate + H+ => 3-methylbutanal + CO2 | cytoplasm | 4.1.1.- | THI3 | 12902239
r_0179: aldehyde dehydrogenase (isoamyl alcohol, NAD) | 3-methylbutanal + H+ + NADH => isoamylol + NAD | cytoplasm | 1.1.1.-, 1.1.1.1, 1.1.1.284 | ADH5 or SFA1 or ADH1 | 12702265
r_0160: alcohol acetyltransferase (isoamyl alcohol) | acetyl-CoA + isoamylol => CoA + isoamyl acetate | cytoplasm | 2.3.1.84 | ATF2 or ATF1 | 12957907
r_0656: isoamyl acetate-hydrolyzing esterase | H2O + isoamyl acetate => acetate + H+ + isoamylol | cytoplasm | 3.1.-.- | IAH1 | 10855721
r_0181: aldehyde dehydrogenase (isoamyl alcohol, NADP) | 3-methylbutanal + H+ + NADPH => isoamylol + NADP(+) | cytoplasm | 1.1.1.2 | ADH7 or ADH6 | 11742541, 12423374
r_0162: alcohol acetyltransferase (phenylethanol alcohol) | 2-phenylethanol + acetyl-CoA => CoA + phenethyl acetate | cytoplasm | 2.3.1.84 | ATF2 or ATF1 | 12957907
r_0167: aldehyde dehydrogenase (2-methylbutanol, NAD) | 2-methylbutanal + H+ + NADH => 2-methylbutanol + NAD | mitochondrion | 1.1.1.1 | ADH4 or ADH3 | 12499363
r_0180: aldehyde dehydrogenase (isoamyl alcohol, NAD) | 3-methylbutanal + H+ + NADH => isoamylol + NAD | mitochondrion | 1.1.1.1 | ADH4 or ADH3 | 12499363
r_0183: aldehyde dehydrogenase (isobutyl alcohol, NAD) | H+ + isobutyraldehyde + NADH => isobutanol + NAD | mitochondrion | 1.1.1.1 | ADH4 or ADH3 | 12499363
r_0159: alcohol acetyltransferase (ethanol) | acetyl-CoA + ethanol => CoA + ethyl acetate | cytoplasm | 2.3.1.84 | ATF2 or ATF1 | 12957907
r_0369: ethyl acetate-hydrolyzing esterase | ethyl acetate + H2O => acetate + ethanol + H+ | cytoplasm | 3.1.-.- | IAH1 | 10855721

Genes: TMT1, PDC6, PDC1, PDC5, THI3, ATF2, ATF1, ADH5, SFA1, ADH1, ADH4, ADH3, ADH7, YPR1, ADH6, IAH1